Enzyme: cucurbitadienol 11-hydroxylase
EC 1.14.14.71
Class: Oxidoreductases > Acting on paired donors, with incorporation or reduction of molecular oxygen > With reduced flavin or flavoprotein as one donor, and incorporation of one atom of oxygen into the other donor
Systematic name: cucurbitadienol,[reduced NADPH---hemoprotein reductase]:oxygen oxidoreductase (11-oxocucurbitadienol-forming)
Also called: CYP87D18

## Reaction
* cucurbitadienol + 2 [reduced NADPH---hemoprotein reductase] + 2 O2 = 11-oxocucurbitadienol + 2 [oxidized NADPH---hemoprotein reductase] + 3 H2O (overall reaction)
* (1a) cucurbitadienol + [reduced NADPH---hemoprotein reductase] + O2 = 11-hydroxycucurbitadienol + [oxidized NADPH---hemoprotein reductase] + H2O
* (1b) 11-hydroxycucurbitadienol + [reduced NADPH---hemoprotein reductase] + O2 = 11-oxocucurbitadienol + [oxidized NADPH---hemoprotein reductase] + 2 H2O

## Reactions in KEGG
* Cucurbitadienol + 2 [Reduced NADPH---hemoprotein reductase] + 2 Oxygen <=> 11-Oxocucurbitadienol + 2 [Oxidized NADPH---hemoprotein reductase] + 3 H2O (R12007)
* Cucurbitadienol + [Reduced NADPH---hemoprotein reductase] + Oxygen <=> 11-Hydroxycucurbitadienol + [Oxidized NADPH---hemoprotein reductase] + H2O (R12008)
* 11-Hydroxycucurbitadienol + [Reduced NADPH---hemoprotein reductase] + Oxygen <=> 11-Oxocucurbitadienol + [Oxidized NADPH---hemoprotein reductase] + 2 H2O (R12009)

## Substrates
* cucurbitadienol; [reduced NADPH---hemoprotein reductase]; O2; 11-hydroxycucurbitadienol

## Products
* 11-oxocucurbitadienol; [oxidized NADPH---hemoprotein reductase]; H2O; 11-hydroxycucurbitadienol

## Pathways
* Biosynthesis of various alkaloids (map00996)
* Biosynthesis of secondary metabolites (map01110)

## Comment
* Isolated from the plant Siraitia grosvenorii (monk fruit).

## Orthologs
* cucurbitadienol 11-hydroxylase / 11-oxocucurbitadienol 20-hydroxylase (CYP87D18_20, K25060)

## History
* EC 1.14.14.71 created 2018

## References
* Zhang J et al. Oxidation of Cucurbitadienol Catalyzed by CYP87D18 in the Biosynthesis of Mogrosides from Siraitia grosvenorii. Plant Cell Physiol 57:1000-7 (2016) PMID:26903528
